MNXR194841: peptidylamidoglycolate lyase

Reaction: alpha-N-Acetyl-tyrosyl-valinamide + H(+) + glyoxylate = alpha-N-Acetyl-tyrosyl-valyl-alpha-hydroxylglycine
Mass and charge balanced.
EC numbers: 4.3.2.5 (peptidylamidoglycolate lyase)

The same reaction in each source database:
- SABIO-RK 15390: alpha-N-Acetyl-tyrosyl-valyl-alpha-hydroxylglycine = Glyoxylate + alpha-N-Acetyl-tyrosyl-valinamide
